Complex: AMPK complex, alpha1-beta2-gamma2 variant
Organism: Mus musculus
Complex Portal accession: CPX-5860
Also called: AMPK complex; AMP-activated protein kinase complex
Assembly: Heterotrimer

Energy sensor serine/threonine kinase that plays a key role in regulating cellular energy metabolism. Energy stress manifests as a drop in the ratio of adenosine triphosphate (ATP) to AMP/ADP, which activates AMPK's kinase activity, allowing it to upregulate ATP-generating catabolic pathways and to reduce energy-consuming catabolic pathways and cellular programs: inhibits protein, carbohydrate and lipid biosynthesis, as well as cell growth and proliferation. AMPK acts via direct phosphorylation of metabolic enzymes, and by longer-term effects via phosphorylation of transcription regulators.

Properties: Heterotrimer consisting of a catalytic alpha-subunit (Prkaa1 or Prkaa2), a scaffolding beta-subunit (Prkab1 or Prkab2) and a regulatory gamma-subunit (Prkag1, Prkag2 or Prkag3) subunits. The beta scaffolding subunit mediates AMPK assembly by bridging alpha and gamma subunits. Alterations in AMP/ATP ratio are sensed by the gamma subunit through four cystathionine beta-synthase (CBS) motifs forming three AMP binding sites, two of which are exchangeable with ATP. The alpha catalytic subunit contains an N-terminal Ser/Thr kinase domain (KD), a putative autoinhibitory domain (AID) and a C-terminal region required for beta subunit binding. AMPK is activated (approximately 1000-fold) via phosphorylation of a conserved threonine in the activation loop of the KD by upstream protein kinases. Binding of AMP to the non-catalytic gamma subunit results in allosteric activation, inducing phosphorylation on Thr-183 of the alpha subunit.

Gene Ontology: AMP-activated protein kinase activity (GO:0004679); ATP binding (GO:0005524); nucleotide-activated protein kinase complex (GO:0031588); AMP binding (GO:0016208)

Components:
Prkaa1 (5'-AMP-activated protein kinase catalytic subunit alpha-1, UniProt Q5EG47), 1 copy
Prkab2 (5'-AMP-activated protein kinase subunit beta-2, UniProt Q6PAM0), 1 copy
Prkag2 (5'-AMP-activated protein kinase subunit gamma-2, UniProt Q91WG5), 1 copy

EC: 2.7.11.1
Rhea reactions: RHEA:46608
Evidence: biological system reconstruction evidence based on homology evidence used in manual assertion (ECO:0005610)
References: PMID 25412657, PMID 30423971